Pathway: CMP-3-deoxy-D-manno-octulosonate biosynthesis
Organism: Stenotrophomonas maltophilia (strain R551-3)

Class: Nucleotide-sugar biosynthesis

Sub-pathway: CMP-3-deoxy-D-manno-octulosonate from 3-deoxy-D-manno-octulosonate and CTP
Step 1 of 1: 3-deoxy-manno-octulosonate cytidylyltransferase, gene kdsB (Smal_1400), UniProt B4SQQ0, EC 2.7.7.38
  3-deoxy-alpha-D-manno-oct-2-ulosonate + CTP = CMP-3-deoxy-beta-D-manno-octulosonate + diphosphate [RHEA:23448]
  Location: Cytoplasm
  Evidence for the pathway: by sequence model
